Enzyme class EC 1.10.99.-: Oxidoreductases > Acting on diphenols and related substances as donors > With other acceptors

Members:

- EC 1.10.99.1: Transferred entry: 7.1.1.6 (plastoquinol--plastocyanin reductase)
- EC 1.10.99.2: Transferred entry: 1.10.5.1 (ribosyldihydronicotinamide dehydrogenase (quinone))
- EC 1.10.99.3: Transferred entry: 1.23.5.1 (violaxanthin de-epoxidase)
